Text mining of the figure suggests these Homo sapiens genes: TRPC6, PINK1, TSC2, TSC1, RHEB

Caption: Pathways modulated by UA in T2DM: UA promotes mitophagy by modulating TRPC6–calpain signaling and activating the PINK1/Parkin pathway, supporting mitochondrial quality control. UA-induced activation of the AMPK and PI3K/AKT/mTOR pathways enhances glucose uptake via GLUT4, improves cell growth, and reduces PTP1B-mediated insulin resistance. : UA mediated stimulation, : UA mediated inhibition, ┴: inhibition. (Created in BioRender. Busselberg, D. (2025) https://BioRender.com/3w2bhrn 8 November 2025)
Paper: Microbial Metabolite, Macro Impact: Urolithin A in the Nexus of Insulin Resistance and Colorectal Tumorigenesis. Vennila Joseph, et al. Nutrients. 2025 Dec;17(23). PMC12693830, F5
Pathway figure: Pathways modulated by UA in T2DM: UA promotes mitophagy by modulating TRPC6–calpain signaling and activating the PINK1/Parkin pathway, supporting mitochondrial quality control
